SBML model, repository matthiaskoenig/sbmlutils: SkM_AP_KCa

XPP model
This model was converted from XPP ode format to SBML using sbmlutils-0.4.10.
% SkM_AP_KCa.ode % Simulations for skeletal muscle fiber % % ICa(S) and IK(Ca) were incorporated to simulate AP for human skeletal muscle cells. % % "Wang YJ, Lin MW, Lin AA, Wu SN. Riluzole-induced block of voltage-gated Na(+) % current and activation of BK(Ca) channels in cultured differentiated human % skeletal muscle cell. Life Sci 2007;82:11-20."
% UNITS: millivolts, milliseconds, nanosiemens, microfarads
% INITIAL VALUES Initial Vm=-75, m=0.0, h=1.0, n=0.0, Vt=-70, c=0.15, o=0.15, cer=200
% VALUES OF THE MODEL PARAMETERS Parm gNa_max=0.9, gcabar=0.05, gK_max=0.415, gL_max=0.0024, gkca=0.5 Parm ENa=50.0, EK=-70.0, EL=-75.0, ECa=50 Parm En=-40.0, Em=-42.0, Eh=-41.0 Parm Ct=0.04, Cm=0.0090, Rs=15.0, Am=200.0 Parm alpha_n_max=0.0229, beta_n_max=0.09616 Parm v_alpha_m=10.0, v_alpha_n=7.0, v_alpha_h=14.7 Parm alpha_m_max=0.208, beta_m_max=2.081 Parm v_beta_n=40.0, v_beta_m=18.0, v_beta_h=7.6 Parm alpha_h_max=0.0156, beta_h_max=3.382
Parm kd=0.18, alpha=4.5e-6, kpmca=0.2, pleak=0.0005, kserca=0.4 Parm d1=0.84, d2=1.0, k1=0.18, k2=0.011, bbar=0.28, abar=0.48 Parm fer=0.01, vcytver=5, fcyt=0.01
% STIMULUS Parm period=50, iStim_mag=2, iStim_beg=5, iStim_dur=1 iStim= iStim_mag * heav(mod(t,period)-iStim_beg) * heav(iStim_beg+iStim_dur-mod(t,period))
beta_n= (beta_n_max * exp(((En - Vm) / v_beta_n))) beta_m= (beta_m_max * exp(((Em - Vm) / v_beta_m))) beta_h= (beta_h_max / (1.0 + exp(((Eh - Vm) / v_beta_h)))) alpha_n= (alpha_n_max * (Vm - En) / (1.0 - exp(((En - Vm) / v_alpha_n)))) alpha_m= (alpha_m_max * (Vm - Em) / (1.0 - exp(((Em - Vm) / v_alpha_m)))) alpha_h= (alpha_h_max * exp(((Eh - Vm) / v_alpha_h)))
% IK(Ca) PARAMETERS alp(Vm) = abar/(1+k1*exp(-2*d1*96.485*Vm/8.313424/(310))/c) beta(Vm) = bbar/(1+c/(k2*exp(-2*d2*96.485*Vm/8.313424/310))) tau(Vm) = 1/(alp(Vm)+beta(Vm)) ooinf(Vm) = alp(Vm)*tau(Vm) dinf = 1/(1 + exp((-24.6-Vm)/11.3)) taud = 80*(1/(cosh(-0.031*(Vm+37.1)))) alphad = dinf/taud betad = (1-dinf)/taud gca = -gcabar*Vm/(exp(0.117*Vm)-1)
% CA HANDLING MECHANISMS w=c^5/(c^5+kd^5) jmem=-(alpha*ICa+kpmca*c) jleak=pleak*(cer-c) jserca=kserca*c jer=jleak-jserca
% IONIC CURRENTS INa= (gNa_max * m**3 * h * (Vm - ENa)) IT= ((Vm - Vt) / Rs) IKCa=gkca*o*w*(Vm-EK) ICa= gca*d^2 IL= (gL_max * (Vm - EL)) IK= (gK_max * n * n * n * n * (Vm - EK))
% DIFFERENTIAL EQUATIONS dVm/dt = ((iStim - (INa + ICa + IK + IL + IT + IKCa)) / Cm) dm/dt = ((alpha_m * (1.0 - m)) - (beta_m * m)) dh/dt = ((alpha_h * (1.0 - h)) - (beta_h * h)) dn/dt = ((alpha_n * (1.0 - n)) - (beta_n * n)) dVt/dt = ((Vm - Vt) / (Rs * Ct)) dd/dt = (1-d)*alphad - d*betad do/dt = (ooinf(Vm)-o)/tau(Vm) dc/dt = fcyt*(jmem+jer) dcer/dt =-fer*(vcytver)*jer
% AUXILLARY FUNCTIONS aux i_na=INa aux i_kca=IKCa
% NUMERICAL AND PLOTTING PARAMETERS FOR XPP @ METH=Euler, DT=0.01, TOTAL=150, MAXSTOR=50000 @ YP=vm, YHI=50, YLO=-90, XLO=0, XHI=150, BOUND=5000
done
This file has been produced by sbmlutils.
Copyright © 2017 Matthias Koenig
Redistribution and use of any part of this model, with or without modification, are permitted provided that the following conditions are met:
Redistributions of this SBML file must retain the above copyright notice, this list of conditions and the following disclaimer.
Redistributions in a different form must reproduce the above copyright notice, this list of conditions and the following disclaimer in the documentation and/or other materials provided with the distribution.


Rules and equations
- d(Vm)/dt = (iStim - (INa + ICa + IK + IL + IT + IKCa)) / Cm
- d(m)/dt = alpha_m * (1 - m) - beta_m * m
- d(h)/dt = alpha_h * (1 - h) - beta_h * h
- d(n)/dt = alpha_n * (1 - n) - beta_n * n
- d(Vt)/dt = (Vm - Vt) / (Rs * Ct)
- d(d)/dt = (1 - d) * alphad - d * betad
- d(o)/dt = (ooinf(Vm, abar, bbar, c, d1, d2, k1, k2) - o) / tau(Vm, abar, bbar, c, d1, d2, k1, k2)
- d(c)/dt = fcyt * (jmem + jer)
- d(cer)/dt = (-fer) * vcytver * jer
- iStim = iStim_mag * heav(mod(t, period) - iStim_beg) * heav(iStim_beg + iStim_dur - mod(t, period))
- beta_n = beta_n_max * exp((En - Vm) / v_beta_n)
- beta_m = beta_m_max * exp((Em - Vm) / v_beta_m)
- beta_h = beta_h_max / (1 + exp((Eh - Vm) / v_beta_h))
- alpha_n = alpha_n_max * (Vm - En) / (1 - exp((En - Vm) / v_alpha_n))
- alpha_m = alpha_m_max * (Vm - Em) / (1 - exp((Em - Vm) / v_alpha_m))
- alpha_h = alpha_h_max * exp((Eh - Vm) / v_alpha_h)
- dinf = 1 / (1 + exp((-24.6 - Vm) / 11.3))
- taud = 80 * 1 / cosh((-0.031) * (Vm + 37.1))
- alphad = dinf / taud
- betad = (1 - dinf) / taud
- gca = (-gcabar) * Vm / (exp(0.117 * Vm) - 1)
- w = c^5 / (c^5 + kd^5)
- jmem = -(alpha * ICa + kpmca * c)
- jleak = pleak * (cer - c)
- jserca = kserca * c
- jer = jleak - jserca
- INa = gNa_max * m^3 * h * (Vm - ENa)
- IT = (Vm - Vt) / Rs
- IKCa = gkca * o * w * (Vm - EK)
- ICa = gca * d^2
- IL = gL_max * (Vm - EL)
- IK = gK_max * n * n * n * n * (Vm - EK)
- i_na = INa
- i_kca = IKCa
- t = time

Functions
- max(x, y) = {x if x > y; otherwise y}
- min(x, y) = {x if x < y; otherwise y}
- heav(x) = {0 if x < 0; 0.5 if x = 0; 1 if x > 0; otherwise 0}
- mod(x, y) = {x - y * ceiling(x / y) if x < 0 xor y < 0; otherwise x - y * floor(x / y)}
- alp(Vm, abar, c, d1, k1) = abar / (1 + k1 * exp((-2) * d1 * 96.485 * Vm / 8.31342 / 310) / c)
- beta(Vm, bbar, c, d2, k2) = bbar / (1 + c / (k2 * exp((-2) * d2 * 96.485 * Vm / 8.31342 / 310)))
- tau(Vm, abar, bbar, c, d1, d2, k1, k2) = 1 / (alp(Vm, abar, d1, k1, c) + beta(Vm, k2, bbar, c, d2))
- ooinf(Vm, abar, bbar, c, d1, d2, k1, k2) = alp(Vm, abar, d1, k1, c) * tau(Vm, abar, bbar, c, d1, d2, k1, k2)

Parameters
Vm (Vm = -75) = -75; m (m = 0.0) = 0; h (h = 1.0) = 1; n (n = 0.0) = 0; Vt (Vt = -70) = -70; c (c = 0.15) = 0.15; o (o = 0.15) = 0.15; cer (cer = 200) = 200; gNa_max (gNa_max = 0.9) = 0.9; gcabar (gcabar = 0.05) = 0.05; gK_max (gK_max = 0.415) = 0.415; gL_max (gL_max = 0.0024) = 0.0024
gkca (gkca = 0.5) = 0.5; ENa (ENa = 50.0) = 50; EK (EK = -70.0) = -70; EL (EL = -75.0) = -75; ECa (ECa = 50) = 50; En (En = -40.0) = -40; Em (Em = -42.0) = -42; Eh (Eh = -41.0) = -41; Ct (Ct = 0.04) = 0.04; Cm (Cm = 0.0090) = 0.009; Rs (Rs = 15.0) = 15; Am (Am = 200.0) = 200
alpha_n_max (alpha_n_max = 0.0229) = 0.0229; beta_n_max (beta_n_max = 0.09616) = 0.09616; v_alpha_m (v_alpha_m = 10.0) = 10; v_alpha_n (v_alpha_n = 7.0) = 7; v_alpha_h (v_alpha_h = 14.7) = 14.7; alpha_m_max (alpha_m_max = 0.208) = 0.208; beta_m_max (beta_m_max = 2.081) = 2.081; v_beta_n (v_beta_n = 40.0) = 40; v_beta_m (v_beta_m = 18.0) = 18; v_beta_h (v_beta_h = 7.6) = 7.6; alpha_h_max (alpha_h_max = 0.0156) = 0.0156; beta_h_max (beta_h_max = 3.382) = 3.382
kd (kd = 0.18) = 0.18; alpha (alpha = 4.5e-6) = 4.5e-06; kpmca (kpmca = 0.2) = 0.2; pleak (pleak = 0.0005) = 0.0005; kserca (kserca = 0.4) = 0.4; d1 (d1 = 0.84) = 0.84; d2 (d2 = 1.0) = 1; k1 (k1 = 0.18) = 0.18; k2 (k2 = 0.011) = 0.011; bbar (bbar = 0.28) = 0.28; abar (abar = 0.48) = 0.48; fer (fer = 0.01) = 0.01
vcytver (vcytver = 5) = 5; fcyt (fcyt = 0.01) = 0.01; period (period = 50) = 50; iStim_mag (iStim_mag = 2) = 2; iStim_beg (iStim_beg = 5) = 5; iStim_dur (iStim_dur = 1) = 1; d